Pathway figure: miR-103 inhibits proliferation and sensitizes hemopoietic tumor cells for glucocorticoid-induced apoptosis
Paper: miR-103 inhibits proliferation and sensitizes hemopoietic tumor cells for glucocorticoid-induced apoptosis. Shlomit Kfir-Erenfeld, et al. Oncotarget. 2017 Jan 3;8(1):472-489. PMC5352135, F8
Candidate Homo sapiens genes, from OCR of the figure and alias matching: GC, CDK2, CCNE1, DVL1, CTNNB1, BAX
Candidate Mus musculus genes, from OCR of the figure and alias matching: Gc, Cdk2, Ccne1, Dvl1, Ctnnb1, Myc, Bax

Caption: GC upregulates miR-103 expression by direct binding of activated GR to a GRE sequence in the promoter of its host gene PANK3. miR-103 inhibits CDK2 and Cyclin E1 translation thus reducing cellular proliferation. In addition, miR-103 inhibits c-Myb and/or DVL1 by binding to their 3′UTR. c-Myb downregulation results with c-Myc transcription inhibition, whereas DVL1 downregulation results with β-Catenin degradation and transcription inhibition of c-Myc. c-Myc ablation is followed by downregulation of miR-18a and miR-20a. As miR-18a inhibits GR translation, expression of GR is upregulated. GR accumulation accelerates the response to GC and further elevates miR-103 in a positive feedback pathway. miR-20a inhibits BIM translation and, therefore, miR-103-induced miR-20a downregulation is followed by BIM upregulation. Pro-apoptotic BIM activates the mitochondrial apoptotic pathway by it inhibitory interaction with Bcl-2 proteins, which is followed by BAK and BAK oligomerization, release of cytochrom C and SMAC/Diablo, thus leading to GCIA [].
